Reaction: undecaprenyl diphosphate (MNXM1364680) [side 1] = undecaprenyl diphosphate (MNXM1364680) [side 2]
Mass and charge balanced. Transport between compartments.

The same reaction in each source database:
- BiGG: Undecaprenyl diphosphate [model boundary] = Undecaprenyl diphosphate [extracellular]

Names: Undecaprenyl diphosphate exchange

Source identifiers: BiGG EX_udcpdp_e
MetaNetX MNXR143085
